MNXR155692: Saccharopine dehydrogenase (NAD)

Reaction: N6-(L-1,3-Dicarboxypropyl)-L-lysine + NAD(+) + H2O = NADH + L-lysine + 2-oxoglutarate
Not balanced or not checked.

The same reaction in each source database:
- BiGG DCPLD1 (Saccharopine dehydrogenase (NAD)): 2-Oxoglutarate + H+ + L-Lysine + Nicotinamide adenine dinucleotide - reduced = H2O H2O + Nicotinamide adenine dinucleotide + N6-(L-1,3-Dicarboxypropyl)-L-lysine
